MNXR158361: Ethanolaminephosphotransferase

Reaction: 1,2-Diacylglycerol-Ld-Pe-Pool + CDP-ethanolamine = CMP + phosphatidylethanolamine + H(+)
Mass and charge balanced.
Compounds:
- 1,2-Diacylglycerol-Ld-Pe-Pool (MNXM1089007; biggM:HC02057), C5H6O5*2, charge 0, SMILES [*]C(=O)OCC(CO)OC([*])=O
- CDP-ethanolamine (MNXM1103456; chebi:57876), C11H19N4O11P2, charge -1, SMILES NC1=NC(=O)N([C@@H]2O[C@H](COP(=O)([O-])OP(=O)([O-])OCC[NH3+])[C@@H](O)[C@H]2O)C=C1
- CMP (MNXM1103302; chebi:60377), C9H12N3O8P, charge -2, SMILES NC1=NC(=O)N([C@@H]2O[C@H](COP(=O)([O-])[O-])[C@@H](O)[C@H]2O)C=C1
- phosphatidylethanolamine (MNXM115; chebi:16038), C7H12NO8P*2, charge 0, SMILES [*]C(=O)OCC(COP(=O)(O)OCCN)OC([*])=O
- H(+) (MNXM1; mnx:PROTON), H, charge 1, SMILES [H+]

The same reaction in each source database:
- BiGG HMR_0614 (Ethanolaminephosphotransferase): CMP C9H12N3O8P + H+ + Phosphatidylethanolamine (homo sapiens) = CDPethanolamine C11H19N4O11P2 + 1,2-Diacylglycerol-Ld-Pe-Pool
